Disease: PNPLA6-related disorders
KEGG disease H01898
Category: Nervous system disease

PNPLA6-related disorders have been implicated in a broad spectrum of neurodegenerative disorders. The phenotypic spectrum includes at least four clinical key features: ataxia, motor neuron disease (upper motor neuron disease with or without additional lower motor neuropathy), hypogonadism, and chorioretinal dystrophy. Although these clinical features appear to be frequent in PNPLA6 disease none of them is an obligate feature of the disease. The majority of the PNPLA6 mutations affect a phospholipid esterase domain in neuropathy target esterase (NTE), which has been shown to de-esterify phosphatidylcholine, a major component of biological membranes, into its constituent fatty acids and glycerophosphocholine. Other phenotypes caused by NTE dysfunction due to PNPLA6 mutations include anterior hypopituitarism, trichomegaly, alopecia, and facial dysmorphisms.

## Genes
  PNPLA6 (patatin like domain 6, lysophospholipase)

## Pathways
  Glycerophospholipid metabolism (hsa00564)

## Subgroups
  Boucher-Neuhauser syndrome
  Oliver-McFarlane syndrome
  Laurence-Moon syndrome
  Autosomal recessive spastic paraplegia 39

## Cross-references
  MeSH: C565850 C536554 D007849 C567433
  OMIM: 245800 215470 275400 612020

## References
  Synofzik M et al. PNPLA6 mutations cause Boucher-Neuhauser and Gordon Holmes syndromes as part of a broad neurodegenerative spectrum. Brain 137:69-77 (2014) doi:10.1093/brain/awt326
  Langdahl JH et al. Boucher Neuhauser Syndrome - A rare cause of inherited hypogonadotropic hypogonadism. A case of two adult siblings with two novel mutations in PNPLA6. Eur J Med Genet 60:105-109 (2017) doi:10.1016/j.ejmg.2016.11.003
  Hufnagel RB et al. Neuropathy target esterase impairments cause Oliver-McFarlane and Laurence-Moon syndromes. J Med Genet 52:85-94 (2015) doi:10.1136/jmedgenet-2014-102856
